Curated chemical-gene interactions, Comparative Toxicogenomics Database (part 5 of 18)
Organism: Homo sapiens

- 2-(2-amino-3-methoxyphenyl)-4H-1-benzopyran-4-one inhibits the reaction [Phytic Acid inhibits the reaction [the compound results in increased expression of GLB1 protein]] (PMID 38000455)
- 2-(4-morpholinyl)-8-phenyl-4H-1-benzopyran-4-one inhibits the reaction [Fluorometholone inhibits the reaction [the compound results in increased activity of GLB1 protein]] (PMID 35264022)
- Fluorometholone inhibits the reaction [the compound results in increased activity of GLB1 protein] (PMID 35264022)
- Melatonin inhibits the reaction [the compound results in increased expression of GLB1 protein] (PMID 38000455)
- Phytic Acid inhibits the reaction [the compound results in increased expression of GLB1 protein] (PMID 38000455)
- SIRT3 protein inhibits the reaction [the compound results in increased expression of GLB1 protein] (PMID 23494737)
- GLO1 inhibits the reaction [the compound promotes the reaction [JUN protein binds to HMGB1 promoter]] (PMID 19833897)
- GLO1 inhibits the reaction [the compound promotes the reaction [JUN protein binds to S100A12 promoter]] (PMID 19833897)
- GLO1 inhibits the reaction [the compound promotes the reaction [JUN protein binds to S100A8 promoter]] (PMID 19833897)
- GLO1 inhibits the reaction [the compound results in decreased expression of GLO1 protein] (PMID 19833897)
- GLO1 inhibits the reaction [the compound results in increased expression of and results in increased secretion of HMGB1 protein] (PMID 19833897)
- GLO1 inhibits the reaction [the compound results in increased expression of HMGB1 mRNA] (PMID 19833897)
- GLO1 inhibits the reaction [the compound results in increased expression of S100A12 mRNA] (PMID 19833897)
- GLO1 inhibits the reaction [the compound results in increased expression of S100A8 mRNA] (PMID 19833897)
- GLO1 inhibits the reaction [the compound results in increased expression of S100A8 protein] (PMID 19833897)
- SOD2 inhibits the reaction [the compound results in decreased expression of GLO1 protein] (PMID 19833897)
- UCP1 inhibits the reaction [the compound results in decreased expression of GLO1 protein] (PMID 19833897)
- GLRX protein inhibits the reaction [[Palmitic Acid co-treated with the compound] promotes the reaction [Glutathione binds to SIRT1 protein]] (PMID 24451382)
- GLRX protein inhibits the reaction [[Palmitic Acid co-treated with the compound] results in increased oxidation of and results in decreased activity of SIRT1 protein] (PMID 24451382)
- Ditiocarb inhibits the reaction [YY1 protein inhibits the reaction [jujuboside A inhibits the reaction [Fatty Acids, Nonesterified promotes the reaction [the compound results in increased expression of GPT protein]]]] (PMID 39059604)
- Fatty Acids, Nonesterified promotes the reaction [the compound results in increased expression of GPT protein] (PMID 39059604)
- jujuboside A inhibits the reaction [Fatty Acids, Nonesterified promotes the reaction [the compound results in increased expression of GPT protein]] (PMID 39059604)
- solanesol inhibits the reaction [the compound results in increased secretion of GPT protein] (PMID 37586544)
- YY1 protein inhibits the reaction [jujuboside A inhibits the reaction [Fatty Acids, Nonesterified promotes the reaction [the compound results in increased expression of GPT protein]]] (PMID 39059604)
- the compound inhibits the reaction [4-Nitroquinoline-1-oxide results in increased expression of GPX2 protein] (PMID 32942007)
- 4-Nitroquinoline-1-oxide promotes the reaction [the compound results in increased expression of GPX4 protein] (PMID 32942007)
- Resveratrol inhibits the reaction [the compound results in decreased expression of GPX4 protein] (PMID 39719253)
- SIRT1 protein promotes the reaction [Resveratrol inhibits the reaction [the compound results in decreased expression of GPX4 protein]] (PMID 39719253)
- bellidifolin inhibits the reaction [[Oxygen deficiency co-treated with the compound deficiency] affects the localization of GSDMD protein alternative form] (PMID 37127800)
- bellidifolin inhibits the reaction [[Oxygen deficiency co-treated with the compound deficiency] results in increased expression of GSDMD protein] (PMID 37127800)
- HAGLR protein affects the reaction [the compound results in increased expression of GSDMD protein] (PMID 38088496)
- HAGLR protein promotes the reaction [the compound results in increased expression of GSDMD protein] (PMID 38088496)
- loganin inhibits the reaction [the compound results in increased expression of GSDMD mRNA] (PMID 37473909)
- loganin inhibits the reaction [the compound results in increased expression of GSDMD protein] (PMID 37473909)
- MIR200C mRNA affects the reaction [the compound results in increased cleavage of GSDMD protein] (PMID 35607288)
- [Oxygen deficiency co-treated with the compound deficiency] affects the localization of GSDMD protein alternative form (PMID 37127800)
- [Oxygen deficiency co-treated with the compound deficiency] results in increased expression of GSDMD protein (PMID 37127800)
- PTEN protein affects the reaction [HAGLR protein affects the reaction [the compound results in increased expression of GSDMD protein]] (PMID 38088496)
- SLC30A7 protein affects the reaction [MIR200C mRNA affects the reaction [the compound results in increased cleavage of GSDMD protein]] (PMID 35607288)
- Berberine inhibits the reaction [the compound results in decreased phosphorylation of GSK3B protein] (PMID 23954465)
- [[ginsenoside Rg2 results in increased phosphorylation of GSK3B protein] co-treated with [ginsenoside Rg2 results in increased expression of NR0B2 mRNA]] results in decreased chemical synthesis of the compound (PMID 22062806)
- [the compound co-treated with ICG 001] results in decreased phosphorylation of GSK3B protein (PMID 35385194)
- the compound inhibits the reaction [INS protein results in increased phosphorylation of GSK3B protein] (PMID 21031461)
- N-(oxo-5,6-dihydrophenanthridin-2-yl)-N,N-dimethylacetamide hydrochloride inhibits the reaction [the compound inhibits the reaction [INS protein results in increased phosphorylation of GSK3B protein]] (PMID 21031461)
- Panax notoginseng extract inhibits the reaction [[the compound co-treated with ICG 001] results in decreased phosphorylation of GSK3B protein] (PMID 35385194)
- Panax notoginseng extract inhibits the reaction [the compound results in decreased phosphorylation of GSK3B protein] (PMID 35385194)
- Panax notoginseng extract inhibits the reaction [the compound results in increased expression of GSK3B protein] (PMID 35385194)
- [Ascorbic Acid co-treated with GSR protein] affects the metabolism of the compound (PMID 1901343)
- [Doxorubicin co-treated with GSR protein] affects the metabolism of the compound (PMID 1901343)
- Furans analog inhibits the reaction [the compound results in decreased activity of GSR protein] (PMID 28911973)
- [Nitrofurantoin co-treated with GSR protein] affects the metabolism of the compound (PMID 1901343)
- HAGLR protein affects the reaction [the compound results in increased expression of IL18 protein] (PMID 38088496)
- HAGLR protein affects the reaction [the compound results in increased expression of IL1B protein] (PMID 38088496)
- HAGLR protein affects the reaction [the compound results in increased expression of NLRP3 protein] (PMID 38088496)
- HAGLR protein affects the reaction [the compound results in increased expression of PTEN protein] (PMID 38088496)
- HAGLR protein inhibits the reaction [MIR106B inhibits the reaction [the compound results in increased expression of PTEN protein]] (PMID 38088496)
- HAGLR protein promotes the reaction [the compound results in increased expression of IL18 protein] (PMID 38088496)
- HAGLR protein promotes the reaction [the compound results in increased expression of IL1B protein] (PMID 38088496)
- PTEN protein affects the reaction [HAGLR protein affects the reaction [the compound results in increased expression of IL18 protein]] (PMID 38088496)
- PTEN protein affects the reaction [HAGLR protein affects the reaction [the compound results in increased expression of IL1B protein]] (PMID 38088496)
- PTEN protein affects the reaction [HAGLR protein affects the reaction [the compound results in increased expression of NLRP3 protein]] (PMID 38088496)
- Furans analog inhibits the reaction [the compound binds to HBB protein] (PMID 28911973)
- benzyloxycarbonylleucyl-leucyl-leucine aldehyde inhibits the reaction [scutellarin inhibits the reaction [[cobaltous chloride co-treated with the compound] results in increased expression of HIF1A protein]] (PMID 25192544)
- [cobaltous chloride co-treated with the compound] results in increased expression of and results in decreased ubiquitination of HIF1A protein (PMID 25192544)
- Cycloheximide inhibits the reaction [[cobaltous chloride co-treated with the compound] results in increased expression of HIF1A protein] (PMID 25192544)
- epoxomicin inhibits the reaction [scutellarin inhibits the reaction [[cobaltous chloride co-treated with the compound] results in increased expression of HIF1A protein]] (PMID 25192544)
- the compound affects the reaction [Fusaric Acid affects the expression of HIF1A protein] (PMID 31654802)
- [the compound co-treated with Deferoxamine] results in increased expression of HIF1A mRNA (PMID 33962019)
- Melatonin inhibits the reaction [[the compound co-treated with Deferoxamine] results in increased expression of HIF1A mRNA] (PMID 33962019)
- MG 262 inhibits the reaction [scutellarin inhibits the reaction [[cobaltous chloride co-treated with the compound] results in increased expression of HIF1A protein]] (PMID 25192544)
- [Oxygen co-treated with the compound] inhibits the reaction [[Oxygen deficiency co-treated with the compound deficiency] results in increased expression of HIF1A protein] (PMID 28400208)
- [Oxygen deficiency co-treated with the compound deficiency] results in increased expression of HIF1A protein (PMID 28400208)
- Particulate Matter inhibits the reaction [[Oxygen deficiency co-treated with the compound deficiency] results in increased expression of HIF1A protein] (PMID 28400208)
- scutellarin inhibits the reaction [[cobaltous chloride co-treated with the compound co-treated with Cycloheximide] results in decreased expression of HIF1A protein] (PMID 25192544)
- scutellarin inhibits the reaction [[cobaltous chloride co-treated with the compound] results in increased expression of and results in decreased ubiquitination of HIF1A protein] (PMID 25192544)
- scutellarin promotes the reaction [Cycloheximide inhibits the reaction [[cobaltous chloride co-treated with the compound] results in increased expression of HIF1A protein]] (PMID 25192544)
- Vehicle Emissions inhibits the reaction [[Oxygen deficiency co-treated with the compound deficiency] results in increased expression of HIF1A protein] (PMID 28400208)
- the compound promotes the reaction [JUN protein binds to HMGB1 promoter] (PMID 19833897)
- the compound results in increased expression of and results in increased acetylation of HMGB1 protein (PMID 39719253)
- the compound results in increased expression of and results in increased secretion of HMGB1 protein (PMID 19833897)
- JUN promotes the reaction [the compound results in increased expression of HMGB1 mRNA] (PMID 19833897)
- Resveratrol inhibits the reaction [the compound results in increased expression of and results in increased acetylation of HMGB1 protein] (PMID 39719253)
- Resveratrol inhibits the reaction [the compound results in increased expression of HMGB1 mRNA] (PMID 39719253)
- SIRT1 protein promotes the reaction [Resveratrol inhibits the reaction [the compound results in increased expression of and results in increased acetylation of HMGB1 protein]] (PMID 39719253)
- SIRT1 protein promotes the reaction [Resveratrol inhibits the reaction [the compound results in increased expression of HMGB1 mRNA]] (PMID 39719253)
- SOD2 inhibits the reaction [the compound results in increased expression of and results in increased secretion of HMGB1 protein] (PMID 19833897)
- SOD2 inhibits the reaction [the compound results in increased expression of HMGB1 mRNA] (PMID 19833897)
- UCP1 inhibits the reaction [the compound results in increased expression of and results in increased secretion of HMGB1 protein] (PMID 19833897)
- UCP1 inhibits the reaction [the compound results in increased expression of HMGB1 mRNA] (PMID 19833897)
- 2-(1,3-benzodioxol-5-yl)-N-(5-methyl-4-(1-(2-methylbenzoyl)-2,3-dihydroindol-5-yl)-1,3-thiazol-2-yl)acetamide inhibits the reaction [ginsenoside Rg3 inhibits the reaction [the compound results in decreased expression of HMOX1 protein]] (PMID 39579577)
- 2-(4-morpholinyl)-8-phenyl-4H-1-benzopyran-4-one inhibits the reaction [spiraeoside inhibits the reaction [the compound results in decreased expression of HMOX1 protein]] (PMID 32602595)
- 2-chloro-5-nitrobenzanilide inhibits the reaction [Rosiglitazone inhibits the reaction [the compound results in decreased expression of HMOX1 protein]] (PMID 21333731)
- 4-Nitroquinoline-1-oxide inhibits the reaction [the compound results in decreased expression of HMOX1 protein] (PMID 32942007)
- [4-Nitroquinoline-1-oxide results in increased susceptibility to the compound] which results in increased expression of HMOX1 protein (PMID 32942007)
- Acetylcysteine inhibits the reaction [the compound results in decreased expression of HMOX1 protein] (PMID 39579577)
- Acetylcysteine promotes the reaction [ginsenoside Rg3 inhibits the reaction [the compound results in decreased expression of HMOX1 protein]] (PMID 39579577)
- Berberine promotes the reaction [the compound results in increased expression of HMOX1 protein] (PMID 23954465)
- ginsenoside Rg3 inhibits the reaction [the compound results in decreased expression of HMOX1 protein] (PMID 39579577)
- the compound inhibits the reaction [4-Nitroquinoline-1-oxide affects the expression of HMOX1 protein] (PMID 32942007)
- the compound promotes the reaction [cobaltiprotoporphyrin results in increased expression of HMOX1 mRNA] (PMID 19924377)
- the compound promotes the reaction [tin mesoporphyrin results in increased expression of HMOX1 mRNA] (PMID 19924377)
- [Oxygen co-treated with the compound] promotes the reaction [Vehicle Emissions promotes the reaction [[Oxygen deficiency co-treated with the compound deficiency] results in increased expression of HMOX1 protein]] (PMID 28400208)
- [Oxygen deficiency co-treated with the compound deficiency] results in increased expression of HMOX1 protein (PMID 28400208)
- Particulate Matter promotes the reaction [[Oxygen deficiency co-treated with the compound deficiency] results in increased expression of HMOX1 protein] (PMID 28400208)
- Rosiglitazone inhibits the reaction [the compound results in decreased expression of HMOX1 protein] (PMID 21333731)
- solanesol inhibits the reaction [the compound results in decreased expression of HMOX1 mRNA] (PMID 37586544)
- solanesol inhibits the reaction [the compound results in decreased expression of HMOX1 protein] (PMID 37586544)
- spiraeoside inhibits the reaction [the compound results in decreased expression of HMOX1 protein] (PMID 32602595)
- Vehicle Emissions promotes the reaction [[Oxygen deficiency co-treated with the compound deficiency] results in increased expression of HMOX1 protein] (PMID 28400208)
- HNF1A gene mutant form affects the susceptibility to the compound (PMID 15787664)
- HNF1B protein inhibits the reaction [bisphenol A inhibits the reaction [INS protein results in increased uptake of the compound]] (PMID 32623698)
- Cerulenin inhibits the reaction [the compound results in decreased expression of HNF4A mRNA] (PMID 17992261)
- the compound affects the reaction [HNF4A protein binds to SHBG promoter] (PMID 17992261)
- 2-(1,3-benzodioxol-5-yl)-N-(5-methyl-4-(1-(2-methylbenzoyl)-2,3-dihydroindol-5-yl)-1,3-thiazol-2-yl)acetamide inhibits the reaction [ginsenoside Rg3 inhibits the reaction [the compound results in increased expression of HSPA5 protein]] (PMID 39579577)
- 4-Quinolones analog inhibits the reaction [the compound deficiency results in increased expression of HSPA5 mRNA] (PMID 31022492)
- 4-Quinolones analog inhibits the reaction [the compound deficiency results in increased expression of HSPA5 protein] (PMID 31022492)
- [Acetylcysteine co-treated with ginsenoside Rg3] inhibits the reaction [the compound results in increased expression of HSPA5 protein] (PMID 39579577)
- aucubin inhibits the reaction [[the compound co-treated with TGFB1 protein] results in increased expression of HSPA5 protein] (PMID 35961541)
- ginsenoside Rg3 inhibits the reaction [the compound results in increased expression of HSPA5 protein] (PMID 39579577)
- glucogallin inhibits the reaction [the compound results in increased expression of HSPA5 protein] (PMID 25451566)
- [the compound co-treated with TGFB1 protein] results in increased expression of HSPA5 protein (PMID 35961541)
- salubrinal inhibits the reaction [4-Quinolones analog inhibits the reaction [the compound deficiency results in increased expression of HSPA5 protein]] (PMID 31022492)
- XBP1 mRNA alternative form promotes the reaction [4-Quinolones analog inhibits the reaction [the compound deficiency results in increased expression of HSPA5 protein]] (PMID 31022492)
- Resveratrol inhibits the reaction [the compound results in increased expression of HSPA9 protein] (PMID 24218232)
- 2-(4-morpholinyl)-8-phenyl-4H-1-benzopyran-4-one inhibits the reaction [the compound results in increased phosphorylation of HSPB1 protein] (PMID 25373458)
- U 0126 inhibits the reaction [the compound results in increased phosphorylation of HSPB1 protein] (PMID 25373458)
- [the compound co-treated with Palmitic Acid] results in decreased expression of HSPD1 mRNA (PMID 39265716)
- Nitroprusside inhibits the reaction [the compound deficiency results in decreased expression of HSPD1 protein] (PMID 17855661)
- IAPP protein inhibits the reaction [the compound results in increased secretion of INS protein] (PMID 16204373)
- Rosiglitazone inhibits the reaction [IAPP protein inhibits the reaction [the compound results in increased secretion of INS protein]] (PMID 16204373)
- 4-(4-fluorophenyl)-2-(4-hydroxyphenyl)-5-(4-pyridyl)imidazole inhibits the reaction [the compound results in increased expression of ICAM1] (PMID 22074828)
- 5,21 - 12,17-dimetheneo-18H-dibenzo(i,o)pyrrolo(3,4-1)(1,8)diazacyclohexandecine-18,10(19H)dione,8((dimethylamino)methyl)-6,7,8,9,10,11-hexahydro,monomethanesulfonate inhibits the reaction [the compound results in increased expression of ICAM1 mRNA] (PMID 16285992)
- 5,21 - 12,17-dimetheneo-18H-dibenzo(i,o)pyrrolo(3,4-1)(1,8)diazacyclohexandecine-18,10(19H)dione,8((dimethylamino)methyl)-6,7,8,9,10,11-hexahydro,monomethanesulfonate inhibits the reaction [the compound results in increased expression of ICAM1 protein] (PMID 16285992)
- aspalathin inhibits the reaction [the compound results in increased expression of ICAM1 protein] (PMID 25338943)
- bisindolylmaleimide I inhibits the reaction [the compound results in increased expression of ICAM1 mRNA] (PMID 16285992)
- bisindolylmaleimide I inhibits the reaction [the compound results in increased expression of ICAM1 protein] (PMID 16285992)
- Hesperidin inhibits the reaction [the compound results in increased expression of ICAM1] (PMID 22074828)
- HTS 466284 inhibits the reaction [the compound results in increased expression of ICAM1 protein] (PMID 21367880)
- isoangustone A inhibits the reaction [the compound results in increased expression of ICAM1 protein] (PMID 21367880)
- manganese chloride inhibits the reaction [the compound results in increased expression of ICAM1 protein] (PMID 23329836)
- manganese(III)-tetrakis(4-benzoic acid)porphyrin inhibits the reaction [the compound results in increased expression of ICAM1 mRNA] (PMID 16285992)
- manganese(III)-tetrakis(4-benzoic acid)porphyrin inhibits the reaction [the compound results in increased expression of ICAM1 protein] (PMID 16285992)
- Mannitol inhibits the reaction [the compound results in increased expression of ICAM1 mRNA] (PMID 16285992)
- Mannitol inhibits the reaction [the compound results in increased expression of ICAM1 protein] (PMID 16285992)
- naringin inhibits the reaction [the compound results in increased expression of ICAM1] (PMID 22074828)
- nothofagin inhibits the reaction [the compound results in increased expression of ICAM1 protein] (PMID 25338943)
- N-(oxo-5,6-dihydrophenanthridin-2-yl)-N,N-dimethylacetamide hydrochloride inhibits the reaction [the compound results in increased expression of ICAM1 mRNA] (PMID 15304054)
- N-(oxo-5,6-dihydrophenanthridin-2-yl)-N,N-dimethylacetamide hydrochloride inhibits the reaction [the compound results in increased secretion of ICAM1 protein] (PMID 15304054)
- Polyphenols inhibits the reaction [the compound results in increased expression of ICAM1 mRNA] (PMID 21682256)
- [Resveratrol affects the localization of RELA protein] inhibits the reaction [the compound results in increased expression of ICAM1 mRNA] (PMID 24436987, 24513509)
- [Resveratrol affects the localization of RELA protein] inhibits the reaction [the compound results in increased expression of ICAM1 protein] (PMID 24436987, 24513509)
- Resveratrol inhibits the reaction [the compound results in increased expression of ICAM1] (PMID 22074828)
- Resveratrol inhibits the reaction [the compound results in increased expression of ICAM1 mRNA] (PMID 24436987)
- Resveratrol inhibits the reaction [the compound results in increased expression of ICAM1 protein] (PMID 24436987)
- Rimonabant inhibits the reaction [the compound results in increased expression of ICAM1 protein] (PMID 21373835)
- sarpogrelate inhibits the reaction [the compound results in increased expression of ICAM1 protein] (PMID 23111892)
- Thenoyltrifluoroacetone inhibits the reaction [the compound results in increased expression of ICAM1 mRNA] (PMID 16285992)
- Thenoyltrifluoroacetone inhibits the reaction [the compound results in increased expression of ICAM1 protein] (PMID 16285992)
- Quercetin inhibits the reaction [[TNF protein co-treated with IL1B protein co-treated with IFNG protein] inhibits the reaction [the compound results in increased secretion of INS1 protein]] (PMID 23138875)
- [TNF protein co-treated with IFNG protein co-treated with IL1B protein] inhibits the reaction [the compound results in increased secretion of INS protein alternative form] (PMID 31776611)
- IGF1 protein results in increased uptake of the compound (PMID 29330302)
- MIR1231 inhibits the reaction [the compound results in increased expression of IGF1 mRNA] (PMID 38156429)
- MIR1231 inhibits the reaction [the compound results in increased expression of IGF1 protein] (PMID 38156429)
- Resveratrol inhibits the reaction [the compound results in increased expression of IGF1 mRNA] (PMID 38156429)
- Resveratrol inhibits the reaction [the compound results in increased expression of IGF1 protein] (PMID 38156429)
- Berberine inhibits the reaction [the compound results in decreased expression of IGF1R protein] (PMID 23954465)
- bellidifolin inhibits the reaction [[Oxygen deficiency co-treated with the compound deficiency] results in increased secretion of IL18 protein] (PMID 37127800)
- Lipopolysaccharides inhibits the reaction [swietenine inhibits the reaction [the compound results in increased expression of IL18 protein]] (PMID 36066211)
- Lipopolysaccharides promotes the reaction [the compound results in increased expression of IL18 protein] (PMID 36066211)
- loganin inhibits the reaction [the compound results in increased expression of IL18 mRNA] (PMID 37473909)
- loganin inhibits the reaction [the compound results in increased expression of IL18 protein] (PMID 37473909)
- MIR200C mRNA affects the reaction [the compound results in increased secretion of IL18 protein] (PMID 35607288)
- N-(1,2,3,5,6,7-hexahydro-S-indacen-4-ylcarbamoyl)-4-(2-hydroxy-2-propanyl)-2-furansulfonamide inhibits the reaction [the compound results in increased expression of IL18 protein] (PMID 36066211)
- N-(1,2,3,5,6,7-hexahydro-S-indacen-4-ylcarbamoyl)-4-(2-hydroxy-2-propanyl)-2-furansulfonamide promotes the reaction [swietenine inhibits the reaction [the compound results in increased expression of IL18 protein]] (PMID 36066211)
- [Oxygen deficiency co-treated with the compound deficiency] results in increased secretion of IL18 protein (PMID 37127800)
- SLC30A7 protein affects the reaction [MIR200C mRNA affects the reaction [the compound results in increased secretion of IL18 protein]] (PMID 35607288)
- swietenine inhibits the reaction [the compound results in increased expression of IL18 protein] (PMID 36066211)
- 2-(2,6-dimethyl-4-(3-(4-(methylthio)phenyl)-3-oxo-1-propenyl)phenoxyl)-2-methylpropanoic acid affects the reaction [[osteum co-treated with Palmitic Acid co-treated with the compound co-treated with INS protein co-treated with TNF protein co-treated with IL1B protein co-treated with TNF protein] affects the expression of SCD mRNA] (PMID 32613381)
- Allopurinol inhibits the reaction [the compound results in increased expression of IL1B protein] (PMID 23647015)
- Anisomycin inhibits the reaction [rutecarpine inhibits the reaction [the compound results in increased expression of IL1B protein]] (PMID 36928891)
- asiatic acid inhibits the reaction [the compound results in increased secretion of IL1B protein] (PMID 30802477)
- bellidifolin inhibits the reaction [[Oxygen deficiency co-treated with the compound deficiency] results in increased secretion of IL1B protein] (PMID 37127800)
- Bezafibrate affects the reaction [[osteum co-treated with Palmitic Acid co-treated with the compound co-treated with INS protein co-treated with TNF protein co-treated with IL1B protein co-treated with TNF protein] affects the expression of SCD mRNA] (PMID 32613381)
- [Carnosine co-treated with asiatic acid] inhibits the reaction [the compound results in increased secretion of IL1B protein] (PMID 30802477)
- Carnosine inhibits the reaction [the compound results in increased secretion of IL1B protein] (PMID 30802477)
- Catechin inhibits the reaction [the compound results in increased expression of IL1B mRNA] (PMID 19557821)
- Catechin inhibits the reaction [the compound results in increased expression of IL1B protein] (PMID 19557821)
- Ditiocarb inhibits the reaction [YY1 protein inhibits the reaction [jujuboside A inhibits the reaction [[Fatty Acids, Nonesterified co-treated with the compound] results in increased expression of IL1B protein]]] (PMID 39059604)
- epigallocatechin gallate inhibits the reaction [the compound results in increased expression of IL1B mRNA] (PMID 19557821)
- epigallocatechin gallate inhibits the reaction [the compound results in increased expression of IL1B protein] (PMID 19557821)
- [Fatty Acids, Nonesterified co-treated with the compound] results in increased expression of IL1B protein (PMID 39059604)
- [the compound co-treated with Lipopolysaccharides] results in decreased expression of IL1B protein (PMID 20200188)
- [the compound co-treated with Pam(3)CSK(4) peptide] results in decreased expression of IL1B protein (PMID 20200188)
- the compound promotes the reaction [Particulate Matter results in increased expression of IL1B mRNA] (PMID 26179980)
- jujuboside A inhibits the reaction [[Fatty Acids, Nonesterified co-treated with the compound] results in increased expression of IL1B protein] (PMID 39059604)
- lanifibranor affects the reaction [[osteum co-treated with Palmitic Acid co-treated with the compound co-treated with INS protein co-treated with TNF protein co-treated with IL1B protein co-treated with TNF protein] affects the expression of SCD mRNA] (PMID 32613381)
- Lipopolysaccharides inhibits the reaction [swietenine inhibits the reaction [the compound results in increased expression of IL1B protein]] (PMID 36066211)
- Lipopolysaccharides promotes the reaction [the compound results in increased expression of IL1B protein] (PMID 36066211)
- loganin inhibits the reaction [the compound results in increased expression of IL1B mRNA] (PMID 37473909)
- loganin inhibits the reaction [the compound results in increased expression of IL1B protein] (PMID 37473909)
- Luteolin inhibits the reaction [the compound results in increased expression of IL1B mRNA] (PMID 19557821)
- Luteolin inhibits the reaction [the compound results in increased expression of IL1B protein] (PMID 19557821)
- MIR142 affects the reaction [TAOK1 mRNA alternative form affects the reaction [the compound results in increased secretion of IL1B protein]] (PMID 38124441)
- MIR142 inhibits the reaction [the compound results in increased secretion of IL1B protein] (PMID 38124441)

Compound: Glucose (MeSH D005947)
